MNXR199297: reaction in the MetaNetX namespace

Reaction: O-acetyl-15alpha-stemmadenine (MNXM746792) = precondylocarpine acetate (MNXM746842)
Not balanced or not checked.
Compounds:
- O-acetyl-15alpha-stemmadenine (MNXM746792; chebi:142673), C23H29N2O4, charge 1, SMILES C/C=C1/C[NH+]2CCC3=C(NC4=C3C=CC=C4)[C@@](COC(C)=O)(C(=O)OC)[C@H]1CC2
- precondylocarpine acetate (MNXM746842; chebi:142769), C23H27N2O4, charge 1, SMILES C/C=C1/C=[N+]2CCC3=C(NC4=C3C=CC=C4)[C@@](COC(C)=O)(C(=O)OC)[C@H]1CC2

The same reaction in each source database:
- KEGG R13344: Stemmadenine acetate <=> Precondylocarpine acetate
